Catalytic cycle of mammalian flavin-containing monooxygenases (FMOs)
Homo sapiens pathway, WikiPathways WP688
Classified as: cellular detoxification pathway

Flavin-containing monooxygenases are a group of enzymes that catalyze the oxygenation of substrates, mostly soft nucleophiles via the cofactor flavin. In the catalytic cycle, FMO binds to NADPH and to FAD, causing the reduction of FAD to FADH2. Next, molecular oxygen binds to the complex and is reduced to a hydroperoxide form, called 4a-hydroperoxyflavin. This complex is stable in the absence of a substrate. When a substrate is present, the distal O-atom of the complex is transferred to the substrate yielding an oxygenated product and leaving the flavincomplex 4a-hydroxyflavin that breaks down releasing water. At the end of the cycle, NADP+ is released resulting in FAD as the flavin form to start a next cycle.  
In contrast to cytochrome P450 enzymes, FMOs are generally not induced or inhibited by xenobiotic substances. The five human FMOs are tissue specific: FMO1 is present in the human fetal liver and the adult kidney, FMO2 is present in the lung and FMO3 is present in the adult liver.

Interactions (the order is not curated; it follows the arrows of the diagram):
1. Substrate leads to Substrate-O
2. O₂ -- NADP+:FAD-OOH complex
3. NADP+:FAD-OOH complex leads to NADP+:FAD-OH complex (promoted by FMO2:FMO3:FMO1:FMO5:FMO4 complex)
4. NADP+:FAD-OH complex leads to H₂O
5. NADP+:FAD-OH complex leads to NADP+:FAD complex (promoted by FMO2:FMO3:FMO1:FMO5:FMO4 complex)
6. NADP+:FAD complex leads to NADP+
7. NADP+:FAD complex leads to FAD (promoted by FMO2:FMO3:FMO1:FMO5:FMO4 complex)
8. FAD leads to NADP+:FADH2 complex (promoted by FMO2:FMO3:FMO1:FMO5:FMO4 complex)
9. NADP+:FADH2 complex leads to NADP+:FAD-OOH complex (promoted by FMO2:FMO3:FMO1:FMO5:FMO4 complex)
10. NADP+:FADH2 complex -- NADPH
11. H⁺ -- NADP+:FADH2 complex

Genes and proteins (5): FMO2, FMO3, FMO1, FMO5, FMO4

Metabolites: H₂O (HMDB0002111), NADP+ (HMDB0000217), O₂ (HMDB0001377), FAD-OH (PubChem-compound 4369241), NADPH (HMDB0000221), FAD (HMDB0001248), FADH2 (CHEBI:17877), FAD-OOH, H⁺ (CHEBI:15378)

Diagram labels: Endoplasmic reticulum
Notes on components:
- FAD-OOH: Hydroperoxyflavone
References:
- Ziegler DM (1990) Flavin-containing monooxygenases: enzymes adapted for multisubstrate specificity. Trends Pharmacol Sci. PMID 2203193
- Poulsen LL et al. (1995) Multisubstrate flavin-containing monooxygenases: applications of mechanism to specificity. Chem Biol Interact. PMID 7720105
- Cashman JR et al. (2006) Human flavin-containing monooxygenases. Annu Rev Pharmacol Toxicol. PMID 16402899
- Hines RN et al. (1994) The mammalian flavin-containing monooxygenases: molecular characterization and regulation of expression. Toxicol Appl Pharmacol. PMID 8128486
- Elfarra AA et al. (2005) Potential roles of flavin-containing monooxygenases in sulfoxidation reactions of l-methionine, N-acetyl-l-methionine and peptides containing l-methionine. Biochim Biophys Acta. PMID 15680226
- Phillips IR et al. (2008) Flavin-containing monooxygenases: mutations, disease and drug response. Trends Pharmacol Sci. PMID 18423897
- Cashman JR (2005) Some distinctions between flavin-containing and cytochrome P450 monooxygenases. Biochem Biophys Res Commun. PMID 16112078
- Krueger SK et al. (2005) Mammalian flavin-containing monooxygenases: structure/function, genetic polymorphisms and role in drug metabolism. Pharmacol Ther. PMID 15922018